HexR - Vibrionales
Vibrionales, RegPrecise 3

Biological process: Central carbohydrate metabolism
Effector: 2-keto-3-deoxy-6-phosphogluconate
Regulator family: RpiR
Regulator type: Transcription factor
Regulation mode: repressor (activator)
Genomes: Vibrio vulnificus CMCP6 (23 genes); Vibrio parahaemolyticus RIMD 2210633 (22 genes); Vibrio cholerae O1 biovar eltor str. N16961 (19 genes); Photobacterium profundum SS9 (26 genes); Vibrio fischeri ES114 (21 genes); Vibrio angustum S14 (17 genes); Vibrio salmonicida LFI1238 (22 genes); Vibrio shilonii AK1 (18 genes); Vibrio splendidus LGP32 (15 genes); Vibrio harveyi ATCC BAA-1116 (22 genes)
Most common sites: TGTAATTTTACTACC, TGTAGTAAAATTACG, TGAAAAAAAATTACA, TGTAATTTTGTTACT, TGTAGTAAAATTACA, TGTAATAAAATAACA

Regulated gene orthologs, most conserved first:
- gpmM (2,3-bisphosphoglycerate-independent phosphoglycerate mutase (EC 5.4.2.1)): 10 of 10 genomes (VV1_1281, VP2829, VC0336, PBPRA0224, VF_0202, VAS14_21577, VSAL_I3050, VSAK1_12617, VS_0235, VIBHAR_00121)
- ppc (Phosphoenolpyruvate carboxylase (EC 4.1.1.31)): 10 of 10 genomes (VV1_1369, VP2761, VC2646, PBPRA0265, VF_2308, VAS14_21427, VSAL_I2754, VSAK1_09453, VS_2890, VIBHAR_00045)
- pepD (Aminoacyl-histidine dipeptidase (Peptidase D) (EC 3.4.13.3)): 9 of 10 genomes (VV1_0333, VP0671, VC2279, PBPRA0833, VF_0736, VAS14_16781, VSAL_I0973, VS_2422, VIBHAR_01157)
- gltB (Glutamate synthase [NADPH] large chain (EC 1.4.1.13)): 9 of 10 genomes (VV1_0553, VP0484, VC2373, PBPRA0542, VF_2124, VAS14_07734, VSAK1_13982, VS_0474, VIBHAR_00928)
- gltD (Glutamate synthase [NADPH] small chain (EC 1.4.1.13)): 9 of 10 genomes (VV1_0554, VP0483, VC2374, PBPRA0541, VF_2125, VAS14_07739, VSAK1_13977, VS_0473, VIBHAR_00927)
- grcA (Autonomous glycyl radical cofactor): 9 of 10 genomes (VV1_0542, VP0497, VC2361, PBPRA0556, VF_2115, VAS14_07684, VSAL_I2553, VS_0498, VIBHAR_00943)
- aceB (Malate synthase (EC 2.3.3.9)): 8 of 10 genomes (VV1_0450, VP0583, VC0734, PBPRA0737, VF_1973, VAS14_06773, VSAL_I2439, VIBHAR_01041)
- ygaW (Putative inner membrane protein): 8 of 10 genomes (VV1_2181, VP1070, VC1828, VF_0967, VSAL_I1909, VSAK1_00485, VS_1130, VIBHAR_01621)
- gapA (NAD-dependent glyceraldehyde-3-phosphate dehydrogenase (EC 1.2.1.12)): 8 of 10 genomes (VV1_3140, VP2157, VC2000, PBPRA2602, VF_0913, VAS14_06013, VSAL_I1849, VIBHAR_03049)
- pntA (NAD(P) transhydrogenase alpha subunit (EC 1.6.1.2)): 8 of 10 genomes (VV20317, VPA0922, VCA0563, VF_A0586, VAS14_11949, VSAL_II0623, VSAK1_14807, VIBHAR_05733)
- pntB (NAD(P) transhydrogenase subunit beta (EC 1.6.1.2)): 8 of 10 genomes (VV20316, VPA0921, VCA0564, VF_A0585, VAS14_11954, VSAL_II0624, VSAK1_14802, VIBHAR_05734)
- tpiA (Triosephosphate isomerase (EC 5.3.1.1)): 8 of 10 genomes (VV1_1343, VP0239, PBPRA0235, VF_0206, VAS14_21527, VSAL_I0283, VS_2912, VIBHAR_00709)
- aceA (Isocitrate lyase (EC 4.1.3.1)): 7 of 10 genomes (VV1_0449, VP0584, PBPRA0738, VF_1972, VAS14_06768, VSAL_I2438, VIBHAR_01042)
- nirB (Nitrite reductase [NAD(P)H] large subunit (EC 1.7.1.4)): 7 of 10 genomes (VV20370, VPA0987, PBPRA1428, VF_0776, VSAL_I0798, VSAK1_05765, VS_II0668)
- nirD (Nitrite reductase [NAD(P)H] small subunit (EC 1.7.1.4)): 7 of 10 genomes (VV20369, VPA0986, PBPRA1427, VF_0775, VSAL_I0797, VSAK1_05770, VS_II0669)
- mtlA (PTS system, mannitol-specific IIC component (EC 2.7.1.69) / PTS system, mannitol-specific IIB component (EC 2.7.1.69) / PTS system, mannitol-specific IIA component (EC 2.7.1.69)): 7 of 10 genomes (VV1_0638, VP0370, VCA1045, PBPRB0363, VSAL_I2813, VSAK1_20779, VIBHAR_00834)
- mtlD (Mannitol-1-phosphate 5-dehydrogenase (EC 1.1.1.17)): 7 of 10 genomes (VV1_0639, VP0369, VCA1046, PBPRB0362, VSAL_I2814, VSAK1_20784, VIBHAR_00833)
- mtlR (Mannitol operon repressor): 7 of 10 genomes (VV1_0640, VP0368, VCA1047, PBPRB0361, VSAL_I2815, VSAK1_20789, VIBHAR_00832)
- pgi (Glucose-6-phosphate isomerase (EC 5.3.1.9)): 7 of 10 genomes (VV1_1396, VP2731, VC0374, PBPRA3328, VSAK1_09208, VS_0288, VIBHAR_00012)
- ptsG (PTS system, glucose-specific IIB component (EC 2.7.1.69) / PTS system, glucose-specific IIC component (EC 2.7.1.69)): 7 of 10 genomes (VV1_2999, VP2046, VC2013, PBPRA1203, VSAK1_26880, VS_1032, VIBHAR_02900)
- pflA (Pyruvate formate-lyase activating enzyme (EC 1.97.1.4)): 6 of 10 genomes (VV1_2095, VP0992, VC1869, VAS14_06518, VSAK1_00270, VIBHAR_01544)
- glgX (Glycogen debranching enzyme (EC 3.2.1.-)): 6 of 10 genomes (VPA1645, VCA1029, PBPRB0412, VSAL_II0232, VSAK1_18594, VIBHAR_04820)
- glgC (Glucose-1-phosphate adenylyltransferase (EC 2.7.7.27)): 5 of 10 genomes (PBPRB0405, VF_A0806, VSAK1_04037, VS_1082, VIBHAR_01575)
- glgA (Glycogen synthase, ADP-glucose transglucosylase (EC 2.4.1.21)): 5 of 10 genomes (PBPRB0406, VF_A0805, VSAK1_04042, VS_1083, VIBHAR_01576)
- hexR (Central carbohydrate metabolism transcription regulator HexR, RpiR family): 4 of 10 genomes (VC1148, PBPRA2430, VF_0891, VSAL_I2031)
- pckA (Phosphoenolpyruvate carboxykinase [ATP] (EC 4.1.1.49)): 3 of 10 genomes (VV1_0881, VAS14_23029, VS_0131)
- lctP (L-lactate permease): 2 of 10 genomes (PBPRA2223, VAS14_01376)
- ptsH (Phosphocarrier protein of PTS system): 2 of 10 genomes (VF_1894, VSAL_I2357)
- ptsI (Phosphoenolpyruvate-protein phosphotransferase of PTS system (EC 2.7.3.9)): 2 of 10 genomes (VF_1895, VSAL_I2358)
- crr (PTS system, glucose-specific IIA component (EC 2.7.1.69)): 2 of 10 genomes (VF_1897, VSAL_I2359)
- focA (Formate efflux transporter (TC 2.A.44 family)): 2 of 10 genomes (VAS14_06508, VSAL_I1956)
- dld (D-Lactate dehydrogenase (EC 1.1.2.5)): 1 of 10 genomes (PBPRA2224)
- eda (2-keto-3-deoxy-D-arabino-heptulosonate-7-phosphate synthase I alpha (EC 2.5.1.54) # AroA I alpha): 1 of 10 genomes (PBPRB1262)
- pykA (Pyruvate kinase (EC 2.7.1.40)): 1 of 10 genomes (PBPRA2431)
- pflB (Pyruvate formate-lyase (EC 2.3.1.54)): 1 of 10 genomes (VAS14_06513)
